OLIG2 (oligodendrocyte lineage transcription factor 2)
Signalling relations curated in SPIKE. Organism: Homo sapiens.

- Interacts with: PER3 [PMID 18160645]